SLC17A8 (Homo sapiens): relations recorded in Recon X
The pairs below are inferred automatically from reactions and complexes. Any citations are for those, not for the pair itself.

SLC17A8 catalyses a step that follows the step catalysed by ASNS [PMID 2564390, 2886907, 8632143, 11432869, 11698620, 12151341 and 3 more]; BCAT1 [PMID 6933702, 8632143, 9165094, 11432869, 11698620, 12151341 and 4 more]; CAD [PMID 19472, 4684686, 8619816, 8632143, 11432869, 11698620 and 4 more]; CTPS2 [PMID 8632143, 10899599, 11432869, 11698620, 12151341, 12811560 and 4 more]; FTCD [PMID 7901203, 8632143, 10773664, 11432869, 11698620, 12151341 and 4 more]; GFPT1 [PMID 1460020, 8632143, 10198162, 11432869, 11698620, 11842094 and 5 more]; GFPT2 [PMID 1460020, 8632143, 10198162, 11432869, 11698620, 11842094 and 5 more]; GMPS [PMID 7706277, 8089153, 8632143, 11432869, 11698620, 12151341 and 4 more]; GOT1 [PMID 2225456, 2241899, 3346220, 6930651, 7113743, 7460273 and 10 more]; GPT [PMID 1931970, 11432869, 11863375, 12811560, 15383652]; GPT2 [PMID 11432869, 11863375, 12811560, 15383652]; HACD1 [PMID 8602861, 8661012, 10395894, 10721716, 11432869, 12811560 and 2 more]; HACD2 [PMID 8602861, 8661012, 10395894, 10721716, 11432869, 12811560 and 2 more]; HIBCH [PMID 1968061, 11432869, 12811560, 15383652]; KYAT1 [PMID 8908429, 10559215, 10756023, 11432869, 12811560, 13357462 and 3 more]; NADSYN1 [PMID 8632143, 11432869, 11698620, 12151341, 12547821, 12811560 and 2 more]; NME1 [PMID 1968061, 3511062, 11432869, 12811560, 15383652]; NME1-NME2 [PMID 1968061, 3511062, 11432869, 12811560, 15383652]; NME2 [PMID 1968061, 3511062, 11432869, 12811560, 15383652]; NME3 [PMID 1968061, 3511062, 11432869, 12811560, 15383652]; NME4 [PMID 1968061, 3511062, 11432869, 12811560, 15383652]; NME5 [PMID 1968061, 3511062, 11432869, 12811560, 15383652]; NME6 [PMID 1968061, 3511062, 11432869, 12811560, 15383652]; NME7 [PMID 1968061, 3511062, 11432869, 12811560, 15383652]; OPLAH [PMID 8632143, 9516961, 9751079, 11432869, 11698620, 12151341 and 4 more].
SLC17A8 catalyses a step that follows the step catalysed by PKLR [PMID 1968061, 3511062, 11432869, 12811560, 15383652]; PKM [PMID 1968061, 3511062, 11432869, 12811560, 15383652]; PPAT [PMID 762062, 4348202, 4726295, 8106516, 8380692, 8632143 and 8 more]; SLC1A1 [PMID 7914198, 8632143, 11242046, 11432869, 11698620, 12151341 and 6 more]; SLC1A2 [PMID 7521911, 8632143, 11242046, 11432869, 11698620, 12151341 and 7 more]; SLC1A4 [PMID 11432869, 11824937, 12811560, 14502423, 15383652]; SLC1A6 [PMID 8632143, 11242046, 11432869, 11698620, 12151341, 12811560 and 5 more]; SLC1A7 [PMID 8632143, 11242046, 11432869, 11698620, 12151341, 12811560 and 5 more]; SLC25A12 [PMID 11432869, 12811560, 14598172, 15383652]; SLC25A13 [PMID 11432869, 12811560, 14598172, 15383652]; SLC25A18 [PMID 11432869, 12811560, 14598172, 15383652]; SLC25A20 [PMID 10823827, 11432869, 12811560, 15383652]; SLC25A22 [PMID 11432869, 12811560, 14598172, 15383652].
SLC17A8 catalyses a step that precedes the step catalysed by CFAP410 [PMID 1968061, 11432869, 12811560, 15383652]; MARK1 [PMID 1968061, 11432869, 12811560, 15383652]; PFKL [PMID 1968061, 11432869, 12811560, 15383652]; PFKM [PMID 1968061, 11432869, 12811560, 15383652]; PFKP [PMID 1968061, 11432869, 12811560, 15383652]; SLC1A1 [PMID 11432869, 12811560, 14530974, 15383652]; SLC1A2 [PMID 11432869, 12811560, 14530974, 15383652]; SLC1A4 [PMID 11432869, 11824937, 12811560, 14502423, 15383652]; SLC1A6 [PMID 11432869, 12811560, 14530974, 15383652]; SLC1A7 [PMID 11432869, 12811560, 14530974, 15383652]; SLC25A20 [PMID 10823827, 11432869, 12811560, 15383652].
SLC17A8 controls transport of the chemical L-glutamate(1-) [PMID 8632143, 11432869, 11698620, 12151341, 12811560, 15383652].